6-methyl-1,3,8-trichlorodibenzofuran
Rattus norvegicus, Comparative Toxicogenomics Database, MeSH C054923

6-methyl-1,3,8-trichlorodibenzofuran results in increased activity of protein:
- Cyp1a1 (PMID 1329656)

6-methyl-1,3,8-trichlorodibenzofuran results in increased expression of mRNA:
- Cyp1a1 (PMID 1329656)

Interactions in context:
- 6-methyl-1,3,8-trichlorodibenzofuran inhibits the reaction [Tetrachlorodibenzodioxin results in increased activity of AHR protein] (PMID 7669069)
- 6-methyl-1,3,8-trichlorodibenzofuran inhibits the reaction [[Tetrachlorodibenzodioxin results in increased activity of AHR protein] which results in increased expression of CYP1A1 mRNA] (PMID 7669069)
- 6-methyl-1,3,8-trichlorodibenzofuran inhibits the reaction [Tetrachlorodibenzodioxin results in increased localization of and results in increased activity of AHR protein] (PMID 1329656)
- 6-methyl-1,3,8-trichlorodibenzofuran inhibits the reaction [Tetrachlorodibenzodioxin results in increased activity of CYP1A1 protein] (PMID 1329656)
- 6-methyl-1,3,8-trichlorodibenzofuran inhibits the reaction [Tetrachlorodibenzodioxin results in increased expression of CYP1A1 mRNA] (PMID 1329656)
